2,6-Dihydroxypseudooxynicotine (cpd14710) in ModelSEED biochemistry

formula C10H15N2O3, charge 1, mass 211.0; SMILES C[NH2+]CCCC(=O)c1ccc(=O)[nH]c1O; InChIKey JJJLAXLRPLCXNT-UHFFFAOYSA-O

Synonyms: 1-(2,6-Dihydroxypyridin-3-yl)-4-(methylamino)butan-1-one; 2,6-dihydroxy-pseudo-oxynicotine; 4-(2,6-dihydroxypyridin-3-yl)-N-methyl-4-oxobutan-1-aminium

KEGG C15986; MetaCyc CPD-113; ChEBI 66944

Formed in:
- O2 + 2 6-Hydroxypseudooxynicotine => 2 2,6-Dihydroxypseudooxynicotine (rxn07345, EC 1.14.18.-)
- H2O + 6-Hydroxypseudooxynicotine + Acceptor <=> 2,6-Dihydroxypseudooxynicotine + Donor-H2 (rxn20670, EC 1.5.99.-, 1.5.99.14)
- H2O + 6-Hydroxypseudooxynicotine + A <=> AH2 + 2,6-Dihydroxypseudooxynicotine (rxn39814, EC 1.5.99.14)
- H2O + 6-Hydroxypseudooxynicotine + Sulfur-Acceptors <=> 2 H+ + 2,6-Dihydroxypseudooxynicotine + Donor-H2 (rxn50270)
Consumed in:
- H2O + 2,6-Dihydroxypseudooxynicotine => H+ + 2,6-Dihydroxypyridine + 4-Methylaminobutyrate (rxn07346, EC 3.7.1.-, 3.7.1.19)
- 2,6-Dihydroxypseudooxynicotine => H2O + H+ + 2,6-Dihydroxy-N-methylmyosmine (rxn07737)